D-Hexoses (cpd26824) in ModelSEED biochemistry

formula C6H12O6, charge 0, mass 180.0; SMILES OCC1OC(O)C(O)C(O)C1O; InChIKey WQZGKKKJIJFFOK-UHFFFAOYSA-N

Synonyms: a D-hexopyranose; a D-hexose

MetaCyc D-Hexoses

Consumed in:
- Acyl-Phosphates + D-Hexoses <=> Carboxylates + D-Hexose-Phosphate (rxn17674, EC 2.7.1.61)
- ATP + D-Hexoses <=> ADP + H+ + D-Hexose 6-phosphate (rxn19890, EC 2.7.1.1)
- Phosphoramidate + D-Hexoses => NH3 + Alpha-Hexose-1-Phosphates (rxn40725, EC 2.7.1.62)